Reaction: cucurbitadienol (MNXM5105) + [Reduced NADPH---hemoprotein reductase] (MNXM728239) + O2 (MNXM735438) = [Oxidized NADPH---hemoprotein reductase] (MNXM729103) + 11-Hydroxycucurbitadienol (MNXM814693) + H2O (WATER)
Not balanced or not checked.

The same reaction in each source database:
- KEGG: Cucurbitadienol + [Reduced NADPH---hemoprotein reductase] + Oxygen <=> 11-Hydroxycucurbitadienol + [Oxidized NADPH---hemoprotein reductase] + H2O

Names: cucurbitadienol 11-hydroxylase
EC numbers: 1.14.14.71 (cucurbitadienol 11-hydroxylase)
Source identifiers: KEGG R12008
MetaNetX MNXR163596
